# yqcE-ygcE

Organism: Escherichia coli K-12 MG1655
Source: RegulonDB 14.5
Location: 2900592-2903374, forward strand
Promoter sequences: the transcription start is the capital letter

Genes in order:
1. yqcE (b2775): putative transport protein YqcE
2. ygcE (b2776): putative sugar kinase YgcE

Transcription units:
- yqcE, ygcE. Weak evidence.
